# HMMR
Organism: Homo sapiens
Protein name: Hyaluronan mediated motility receptor

Ligands in cell-cell communication lists:
- HAS2 (Hyaluronan synthase 2): listed by Baccin 2019 (via LIANA), CellTalkDB, Cellinker (via LIANA), EMBRACE (via LIANA), HPMR (via LIANA), LIANA consensus, LRdb, NicheNet v1, NicheNet v2, OmniPath ligrecextra, Ramilowski 2015, connectomeDB2020, iTALK; plasma membrane ligand; literature supported; stimulation; PMID 1376732
- CALM1 (Calmodulin-1): listed by CellTalkDB, LIANA consensus, LRdb, NicheNet v1, OmniPath ligrecextra, iTALK; predicted; PMID 32196115, 10547355
- ANXA1 (Annexin A1): listed by NicheNet v1; predicted
- ARF1 (ADP-ribosylation factor 1): listed by NicheNet v1; predicted
- CALR (Calreticulin): listed by NicheNet v1; predicted
- GSTP1 (Glutathione S-transferase P): listed by NicheNet v1; predicted
- IL24 (Interleukin-24): listed by NicheNet v1; predicted